Reaction: (20S)-protopanaxatriol (MNXM145876) + an oxidized flavin (MNXM729100) + H2O (WATER) = (20S)-protopanaxadiol (MNXM727267) + a reduced flavin (MNXM728238) + O2 (MNXM735438)
Not balanced or not checked.
Compounds:
- (20S)-protopanaxatriol (MNXM145876; chebi:75951), C30H52O4, charge 0, SMILES CC(C)=CCC[C@](C)(O)[C@H]1CC[C@]2(C)[C@@H]1[C@H](O)C[C@@H]1[C@@]3(C)CC[C@H](O)C(C)(C)[C@@H]3[C@@H](O)C[C@]12C
- an oxidized flavin (MNXM729100; chebi:60531), C12H8N4O2*, charge -1, SMILES [*]N1C2=CC(C)=C(C)C=C2N=C2C(=O)[N-]C(=O)N=C21
- H2O (WATER; mnx:WATER), H2O, charge 0, SMILES [H]O[H]
- (20S)-protopanaxadiol (MNXM727267; chebi:75950), C30H52O3, charge 0, SMILES CC(C)=CCC[C@](C)(O)[C@H]1CC[C@]2(C)[C@@H]1[C@H](O)C[C@@H]1[C@@]3(C)CC[C@H](O)C(C)(C)[C@@H]3CC[C@]12C
- a reduced flavin (MNXM728238; chebi:62787), C12H11N4O2*, charge 0, SMILES [*]N1C2=CC(C)=C(C)C=C2NC2=C1NC(=O)NC2=O
- O2 (MNXM735438; chebi:15379), O2, charge 0, SMILES O=O

The same reaction in each source database:
- MetaCyc: (20S)-protopanaxadiol + dioxygen + a reduced [NADPH-hemoprotein reductase] => protopanaxatriol + an oxidized [NADPH-hemoprotein reductase] + H2O

Names: protopanaxadiol 6-hydroxylase
EC numbers: 1.14.14.121 (protopanaxadiol 6-hydroxylase)
Source identifiers: MetaCyc RXN-14978
MetaNetX MNXR150880
